The Major Facilitator Superfamily (MFS) (TC 2.A.1) (part 11 of 15)

Transporter Classification Database family. Class 2: Electrochemical Potential-driven Transporters; subclass 2.A: Porters (uniporters, symporters, antiporters). Superfamily: Major Facilitator (MFS) Superfamily. 1028 transport systems.

2.A.1.19.31  Solute carrier family 22 member 6 (Organic anion transporter 1) (hOAT1) (PAH transporter) (hPAHT) (Renal organic anion transporter 1) (hROAT1), Probably orthologous to 2.A.1.19.4. Functions in anti-oxidant transport, and in urate uptake from the circulation across the basolateral membrane of tubular cells (Prestin et al. 2014). It transports methotrexate (anticancer), acyclovir (antiviral), and adefovir (antiviral) (Nigam 2015). This system is inhibited by various canabis products (Anderson et al. 2022).
Example: SLC22A6 of Homo sapiens [Animals]
Substrates: organic anion, methotrexate, adefovir, acyclovir, 7,9-dihydro-1H-purine-2,6,8(3H)-trione, antioxidant
Protein: SLC22A6 (Q4U2R8) - Solute carrier family 22 member 6 - Homo sapiens (Human) - 11 TMS - Cell membrane / Multi-pass membrane protein
PMIDs: 9762842, 9887087, 9950961, 10049739, 10462545, 10964714, 16554811, 15489334, 12538807, 14749323, 15145940, 15644426, 15846473, 17038320, 17502342, 15914676, 16164626
Pfam: PF00083

2.A.1.19.32  Solute carrier family 22 member 15 (Fly-like putative transporter 1) (Flipt 1). This system is required for hepatocellular carcinoma proliferation and metastasis (Fang et al. 2021). SLC22A15 (FLIPT1) prefers zwitterionic compounds over cations and anions. Eight zwitterions transported include ergothioneine, carnitine, carnosine, gabapentin, as well as four cations including MPP+ , thiamine and cimetidine. Carnosine was a specific substrate of SLC22A15 among the transporters in the SLC22A family. SLC22A15 transport was sodium-dependent and exhibited higher Km values for ergothioneine, carnitine, and carnosine compared to previously identified transporters for these ligands (Yee et al. 2020). Many carnitine derivatives (i.e., (R)-3-hydrixybutryl carnitine, hexanoyl carnitine and glutaryl carnitine amoung others) are also transported. In mice, SLC22a15 transports carnitine derivatives, a range of anti-oxidants, signalling molecules, hormones, neurotransmitters, nutrients and lipid metabolites (P Zhang & S Nigam, personal communication).
Example: SLC22A15 of Homo sapiens [Animals]
Protein: SLC22A15 (Q8IZD6) - Solute carrier family 22 member 15 - Homo sapiens (Human) - 12 TMS - Membrane / Multi-pass membrane protein
PMIDs: 12372408, 12975309, 16710414, 15489334, 17974005, 15028572
Pfam: PF00083

2.A.1.19.33  Solute carrier family 22 member 25 (Organic anion transporter UST6). Expressed exclusively in liver in both embryo and adult (Eraly et al. 2004). It may take up a nucleobase-containing compound (Meixner et al. 2020).
Example: SLC22A25 of Homo sapiens [Animals]
Substrates: organic anion
Protein: SLC22A25 (Q6T423) - Solute carrier family 22 member 25 - Homo sapiens (Human) - 11 TMS - Membrane / Multi-pass membrane protein
PMIDs: 15054140, 16554811, 15489334
Pfam: PF07690

2.A.1.19.34  Multispecific drug transporter, solute carrier family 22 member 8 (Organic anion transporter 3) (hOAT3). Both OAT1 and OAT3 of humans are inhibited by caffeic acid (Ki ~ 17 μM) (Uwai et al. 2011; Wu et al. 2013). It is the principal uptake system for steviol glucuronide (SVG), the major metabolite derived from steviol, the aglycone of stevioside and rebaudioside A (Wang et al. 2015). Also functions in urate uptake from the circulation across the basolateral membrane of renal tubular cells (Prestin et al. 2014). Inhibition of the proteasome, but not the lysosome, upregulates organic anion transporter 3 (Fan et al. 2022). See also 2.A.1.19.9.
Example: SLC22A8 of Homo sapiens [Animals]
Substrates: organic anion, cimetidine, Stevioside, acyclovir, 7,9-dihydro-1H-purine-2,6,8(3H)-trione, drug
Protein: SLC22A8 (Q8TCC7) - Organic anion transporter 3 - Homo sapiens (Human) - 11 TMS - Basolateral cell membrane / Multi-pass membrane protein
PMIDs: 10049739, 15489334, 11912245, 14586168, 15644426, 15846473, 16455804, 12811365, 16291576
Pfam: PF00083

2.A.1.19.35  Solute carrier family 22 member 20 (Organic anion transporter 6; OAT6) of 555 aas and 12 probable TMSs. This protein is an apparent anionic odorant transporter in the olfactory epithelium of mice (Monte et al. 2004; Kaler et al. 2006).
Example: SLC22A20 of Homo sapiens [Animals]
Substrates: organic anion
Protein: SLC22A20P (A6NK97) - Solute carrier family 22 member 20 - Homo sapiens (Human) - 11 TMS - Membrane / Multi-pass membrane protein
PMIDs: 14702039, 16554811, 15489334
Pfam: PF00083

2.A.1.19.36  Organic cation transporter-like protein, OrcT, of 548 aas and 12 TMSs (Taylor et al. 1997).
Example: OrcT of Drosophila melanogaster [Animals]
Substrates: organic cation, amine
Protein: Orct (Q9VCA2) - Organic cation transporter protein - Drosophila melanogaster (Fruit fly) - 12 TMS - Membrane / Multi-pass membrane protein
PMIDs: 9409773, 10731132, 12537572, 12537569, 19349973
Pfam: PF00083

2.A.1.19.37  Organic cation transporter 1 (CeOCT1) of 568 aas and 12 TMSs. It transports tetraethylammonium ions and has broad substrate specificity (Wu et al. 1999).
Example: Oct-1 of Caenorhabditis elegans [Worm]
Substrates: organic cation, amine
Protein: oct-1 (Q9U539) - Organic cation transporter 1 - Caenorhabditis elegans - 12 TMS - Membrane / Multi-pass membrane protein
PMIDs: 10209228, 9851916, 17761667
Pfam: PF00083

2.A.1.19.38  Uncharacterized MFS-type transporter PB1E7.08c
Example: SPAPB1E7.08c of Schizosaccharomyces pombe [Yeast]
Protein: SPAPB1E7.08c (Q9C101) - Uncharacterized MFS-type transporter PB1E7.08c - Schizosaccharomyces pombe (strain 972 / ATCC 24843) (Fission yeast) - 11 TMS - Endoplasmic reticulum
PMIDs: 11859360, 16823372, 18257517
Pfam: PF07690

2.A.1.19.39  Organic cation/carnitine transporter 6 (AtOCT6)
Example: OCT6 of Arabidopsis thaliana [Plants]
Substrates: carnitine, carnitinium, organic cation
Protein: OCT6 (Q9SA36) - Organic cation/carnitine transporter 6 - Arabidopsis thaliana (Mouse-ear cress) - 12 TMS - Vacuole membrane / Multi-pass membrane protein
PMIDs: 11130712, 18710496
Pfam: PF00083

2.A.1.19.40  Organic anion transporter, Oat9. A splice variant with 443 aas and 8 TMSs (Oa9S) was reported to transport L-carnitine (3 μM), cimetidine (16 μM) and salicylic acid (175 μM), but the full length protein of 551 aas and 12 TMSs (Oat9L) was reported to be inactive (Tsuchida et al. 2010).
Example: Oat9 of Mus musculus [Animals]
Substrates: monocarboxylic acid anion, (R)-carnitine, salicylic acid
Protein: Slc22a27 (Q76M72) - Solute carrier family 22 member 27 - Mus musculus (Mouse) - 12 TMS

2.A.1.19.41  Organocation transporter, OCTN3. Identified only in mouse; mediates carnitine transport (Pochini et al. 2013). 81% identical to 2.A.1.19.3. Also called SLC22a21 and SLC22a9.
Example: OctN3 of Mus musculus [Animals]
Substrates: carnitinium, amine
Protein: Slc22a21 (Q9WTN6) - Solute carrier family 22 member 21 - Mus musculus (Mouse) - 12 TMS - Peroxisome membrane / Multi-pass membrane protein

2.A.1.19.42  Slc22 homologue of 580 aas.
Example: Slc19 homologue of Ostreococcus tauri [Plants (single celled marine green alga)]
Protein: Q01E95 - Slc22 solute carrier family (IC) - Ostreococcus tauri - 12 TMS

2.A.1.19.43  Organocation transporter, Oct4 of 526 aas and 12 TMSs. It is induced under drought conditioins.
Example: Oct4 of Arabidopsis thaliana (Mouse-ear cress) [Plants]
Substrates: organic cation, amine
Protein: OCT4 (Q9LHQ6) - Organic cation/carnitine transporter 4 - Arabidopsis thaliana (Mouse-ear cress) - 12 TMS - Vacuole membrane / Multi-pass membrane protein

2.A.1.19.44  Uncharacterized protein of 556 aas
Example: UP of Chlorella variabilis (Green alga) [Plants (Algae)]
Protein: CHLNCDRAFT_142295 (E1Z885) - Putative uncharacterized protein - Chlorella variabilis (Green alga) - 12 TMS

2.A.1.19.45  MFS transporter of 569 aas
Example: MFS transporter of Tetrahymena thermophila [Ciliates]
Protein: TTHERM_00285570 (I7LVJ0) - MFS transporter - Tetrahymena thermophila (strain SB210) - 12 TMS

2.A.1.19.46  MFS transporter of 593 aas
Example: MFS porter of Oxytricha trifallax [Alveolata (ciliates)]
Protein: J9IE21 - Uncharacterized protein - Oxytricha trifallax - 12 TMS

2.A.1.19.47  MFS porter of 691 aas
Example: MFS porter of Volvox carteri (Green alga) [Algae]
Protein: D8U9F6 - Putative uncharacterized protein - Volvox carteri (Green alga) - 9 TMS

2.A.1.19.48  Fungal MFS homologue of 520 aas
Example: UP of Aspergillus terreus [Fungi]
Protein: Q0CZ13 - Putative uncharacterized protein - Aspergillus terreus (strain NIH 2624 / FGSC A1156) - 12 TMS

2.A.1.19.49  Putative glucose transporter 1 (Gluct1) of 569 aas and 12 TMSs. Constitutively synthesized in many tissues. Serves as the receptor of white spot syndrom virus (WSSV) (Huang et al. 2012).
Example: Gluct1 of Litopenaeus vannamei (Whiteleg shrimp) (Penaeus vannamei) [Animals]
Substrates: glucose, glucose
Protein: G9BMI9 - Glucose transporter 1 - Litopenaeus vannamei (Whiteleg shrimp) - 9 TMS

2.A.1.19.50  Uncharacterized solute carrier family 22 member 15-like of 543 aas and 12 TMSs (Posavi et al. 2020).
Example: UP of Eurytemora affinis
Protein: XP_023349584.1 - solute carrier family 22 member 15-like - Eurytemora affinis - 11 TMS

Subfamily 2.A.1.20: The Sugar Efflux Transporter (SET) Family

2.A.1.20.1  Sugar efflux transporter A, SetA. Exports lactose, glucose, aromatic glucosides and galactosides, cellobiose, maltose, α-methylglucoside and isopropyl β-thiogalactosides (IPTG); amino-glycosides, streptomycin and kanamycin are weakly expelled (Liu et al. 1999). Regulated by SgrR (a transcriptional regulator of sgrS) and SgrS (a small RNA that represses trascription of setA). These two regulatory genes are upstream of the setA gene. Uses a pmf-dependent mechanism of energization. Induced in response to glucose-phosphate stress which occurs when a sugar phosphates accumulate in the cytoplam (Sun and Vanderpool 2011). Overexpression of the gene for SetA allows export of Lacto-N-triose (LNT II) and lacto-N-tetraose (LNT), human milk oligosaccharides (Sugita and Koketsu 2022).
Example: SetA (YabM) of E. coli [Bacteria]
Substrates: streptomycin, kanamycin, isopropyl beta-D-thiogalactopyranoside, oligosaccharide, beta-D-Gal-(1->3)-beta-D-GlcNAc-(1->3)-beta-D-Gal-(1->4)-D-Glc, maltose, cellobiose, alpha-lactose, methyl alpha-D-glucopyranoside, galactoside, glucose
Protein: setA (P31675) - Sugar efflux transporter A - Escherichia coli (strain K12) - 12 TMS - Cell inner membrane / Multi-pass membrane protein
PMIDs: 1630901, 9278503, 16397293, 16738553, 10209755, 10438463, 15919996
Pfam: PF07690

2.A.1.20.2  Sugar efflux system, SetB, for lactose and glucose, but not IPTG or galactose (Liu et al. 1999). Overexpression of the gene for SetB allows export of Lacto-N-triose (LNT II) and lacto-N-tetraose (LNT), human milk oligosaccharides (Sugita and Koketsu 2022).
Example: SetB (YeiO) of E. coli [Bacteria]
Substrates: oligosaccharide, beta-D-Gal-(1->3)-beta-D-GlcNAc-(1->3)-beta-D-Gal-(1->4)-D-Glc, alpha-lactose, trisaccharide, glucose
Protein: setB (P33026) - Sugar efflux transporter B - Escherichia coli (strain K12) - 12 TMS - Cell inner membrane / Multi-pass membrane protein
PMIDs: 9097040, 9278503, 16738553, 10209755, 10438463
Pfam: PF07690

2.A.1.20.3  Arabinose (but not xylose) exporter, SetC (Koita and Rao 2012).
Example: SetC (YicK) of E. coli [Bacteria]
Substrates: arabinose
Protein: setC (P31436) - Sugar efflux transporter C - Escherichia coli (strain K12) - 12 TMS - Cell inner membrane / Multi-pass membrane protein
PMIDs: 7686882, 9278503, 16738553, 10209755, 10438463, 15919996
Pfam: PF07690

2.A.1.20.4  Efflux system for arabinose and IPTG (>>lactose), SotA
Example: SotA of Erwinia chrysanthemi [Bacteria]
Substrates: isopropyl beta-D-thiogalactopyranoside, alpha-lactose, arabinose
Protein: sotA (Q9S3K0) - Sugar efflux transporter A - Dickeya chrysanthemi (Pectobacterium chrysanthemi) (Erwinia chrysanthemi) - 12 TMS - Cell inner membrane / Multi-pass membrane protein
PMIDs: 10671456
Pfam: PF07690

2.A.1.20.5  
Protein: WP_156004781.1

2.A.1.20.6  
Protein: EWG06852.1

Subfamily 2.A.1.21: The Drug:H+ Antiporter-3 (12 Spanner) (DHA3) Family

2.A.1.21.1  The macrolide (erythromycin; oleandomycin; azithromycin; telithromycin) efflux pump, MefA, of 405 aas and 12 TMSs (Cantón et al. 2005; Bley et al. 2011). Iannelli et al. 2018 suggested that MefA can function with an ATPase, MsrD (TC# 3.A.1.121.6), and therefore function as an ABC drug exporter. However, the data presented seem inconsistent with this suggestion. The two genes encoding these two proteins are adjacent to each other, suggesting that they may function together (Iannelli et al. 2018). Predicted transmembrane proteins with homology to MefA do not complement a mefA deletion in the MefA-MsrD macrolide efflux system in Streptococcus pneumoniae (Fox et al. 2021). Note: MsrD is an ATPase of the ABC superfamily, so it can not be certain that MefA and MsrD function together. Coupling of an MFS carrier with an ABC-type energizer is very rare, maybe non-existent.
Example: MefA of Streptococcus pyogenes [Bacteria]
Protein: mefA (P95827) - Macrolide efflux protein A - Streptococcus pyogenes - 12 TMS - Cell inner membrane / Multi-pass membrane protein
PMIDs: 8971709, 12959402, 14673771
Pfam: PF05977

2.A.1.21.2  The multidrug (erythromycin, tetracycline, puromycin, bleomycin) resistance protein, Cmr
Example: Cmr of Corynebacterium glutamicum [Bacteria]
Substrates: tetracycline
Protein: Q79VC7 - MULTIDRUG RESISTANCE PROTEIN -   - 12 TMS - Cell inner membrane / Multi-pass membrane protein
PMIDs: 9079937, 12948626
Pfam: PF07690

2.A.1.21.3  The tetracycline resistance determinant, TetV
Example: TetV of Mycobacterium smegmatis [Bacteria]
Substrates: tetracycline, tetracycline
Protein: O31137 - TetV - Mycobacterium smegmatis - 12 TMS - Cell inner membrane / Multi-pass membrane protein
PMIDs: 9687386
Pfam: PF05977

2.A.1.21.4  Multidrug resistance efflux pump, Tap
Example: Tap of Mycobacterium fortuitum [Bacteria]
Substrates: drug
Protein: tap (O32859) - Multidrug efflux pump Tap - Mycolicibacterium fortuitum (Mycobacterium fortuitum) - 12 TMS - Cell inner membrane / Multi-pass membrane protein
PMIDs: 9811639
Pfam: PF07690

2.A.1.21.5  The putative bacilysin exporter, BacE
Example: BacE of Bacillus subtilis (P39642) [Bacteria]
Substrates: bacilysin, bacilysin zwitterion
Protein: bacE (P39642) - Putative bacilysin exporter BacE - Bacillus subtilis (strain 168) - 12 TMS - Cell membrane / Multi-pass membrane protein
PMIDs: 7934828, 9384377, 12372825, 15609023
Pfam: PF07690

2.A.1.21.6  The tetracycline resistance efflux pump, TetA(P) (Bannam et al., 2004) (21% identity (e-07) with 2.A.1.21.5 and 22% identity (2xe-7) with 2.A.1.2.10). It may be the link between DHA1 and DHA3.
Example: TetA (P) of Clostridium perfringens (Q46305) [Bacteria]
Substrates: tetracycline, tetracycline
Protein: Q46305 - Tetracycline efflux protein - Clostridium perfringens - 12 TMS - Early endosome membrane / Multi-pass membrane protein
PMIDs: 8170402, 16788202
Pfam: PF07690

2.A.1.21.7  The Staphyloferrin A (siderophore) exporter, NWMN-2081 (Beasley et al. 2009). Independently suggested to be a macrolide exporter (Marklevitz and Harris 2016).
Example: NWMN-2081 of Staphylococcus aureus (A6QJ21) [Bacteria]
Substrates: staphyloferrin A, macrolide
Protein: A6QJ21 - Putative uncharacterized protein - Staphylococcus aureus (strain Newman) - 12 TMS - Vacuole membrane / Multi-pass membrane protein
PMIDs: 17951380
Pfam: PF05977

2.A.1.21.8  The putative macrolide exporter, TIGR00900 (most similar to 2.A.1.21.1).
Example: TIGR00900 of Bacillus clausii (Q5WAS7) [Bacteria]
Substrates: macrolide
Protein: Q5WAS7 - Major facilitator (MFS) superfamily macrolide-efflux protein - Bacillus clausii (strain KSM-K16) - 12 TMS - Endoplasmic reticulum-Golgi intermediate compartment membrane / Single-pass type I membrane protein
Pfam: PF07690

2.A.1.21.9  MFS carrier of unknown function
Example: MFS carrier of Thermoplasma acidophilum (Q9HLP1) [Archaea]
Protein: Q9HLP1 - Hypothetical membrane protein - Thermoplasma acidophilum (strain ATCC 25905 / DSM 1728 / JCM 9062 / NBRC 15155 / AMRC-C165) - 12 TMS
PMIDs: 11029001
Pfam: PF07690

2.A.1.21.10  MFS porter
Example: MFS porter of Sulfolobus islandicus (D2PCQ8) [Archaea]
Protein: D2PCQ8 - Major facilitator superfamily MFS_1 - Sulfolobus islandicus (strain L.D.8.5 / Lassen #2) - 12 TMS
PMIDs: 19435847
Pfam: PF07690

2.A.1.21.11  MFS porter
Example: MFS porter of Stackebrandtia nassauensis (D3Q871) [Bacteria]
Protein: D3Q871 - Major facilitator superfamily MFS_1 - Stackebrandtia nassauensis (strain DSM 44728 / NRRL B-16338 / NBRC 102104 / LLR-40K-21) - 12 TMS
Pfam: PF07690

2.A.1.21.12  Multidrug-efflux transporter, Rv1258c/MT1297, of 419 aas and 12 TMSs. Both Rv1634 and Rv1258c are believed to play major roles in drug resistance by altering the protein pump that is required to remove the active drugs from the bacterial cell (Panja et al. 2019). Thymol exhibits inhibitory activity against Mycobacterium smegmatis and shows promising interaction with a combination of isoniazid (INH) and rifampicin (RIF) of TB regimens. It specifically inhibites Rv1258 and Rv0194 (Shankar Das et al. 2024).
Example: Rv1258c of Mycobacterium tuberculosis [Bacteria]
Substrates: drug
Protein: tap (P64783) - Multidrug efflux pump Tap - Mycobacterium tuberculosis (strain CDC 1551 / Oshkosh) - 12 TMS - Cell membrane / Multi-pass membrane protein
PMIDs: 9634230, 12218036, 12520088, 15057575
Pfam: PF07690

2.A.1.21.13  Uncharacterized MFS-type transporter yjbB
Example: YjbB of Bacillus subtilis [Bacilli]
Protein: yjbB (O31600) - Uncharacterized MFS-type transporter YjbB - Bacillus subtilis (strain 168) - 12 TMS - Cell membrane / Multi-pass membrane protein
PMIDs: 9384377
Pfam: PF07690

2.A.1.21.14  Uncharacterized MFS-type transporter Mb0038c
Example: Mb0038c of Mycobacterium bovis [Actinobacteria]
Protein: BQ2027_MB0038C (P0A5C2) - Uncharacterized MFS-type transporter Mb0038c - Mycobacterium bovis (strain ATCC BAA-935 / AF2122/97) - 12 TMS - Cell membrane / Multi-pass membrane protein
PMIDs: 12788972
Pfam: PF07690

2.A.1.21.15  MFS Homologue
Example: MFS homologue of Streptomyces coelicolor (Q9X9Y0) [Actinobacteria]
Protein: Q9X9Y0 - Putative integral membrane efflux protein - Streptomyces coelicolor (strain ATCC BAA-471 / A3(2) / M145) - 12 TMS

2.A.1.21.16  MFS Homologue
Example: MFS homologue of Streptomyces coelicolor (Q9X8T4) [Actinobacteria]
Protein: Q9X8T4 - Putative membrane protein - Streptomyces coelicolor (strain ATCC BAA-471 / A3(2) / M145) - 12 TMS

2.A.1.21.17  Uncharacterized MFS-type transporter YxaM
Example: YxaM of Bacillus subtilis [Bacilli]
Protein: yxaM (P42112) - Uncharacterized MFS-type transporter YxaM - Bacillus subtilis (strain 168) - 11 TMS - Cell membrane / Multi-pass membrane protein
PMIDs: 7584049, 9384377, 19383706
Pfam: PF07690

2.A.1.21.18  Uncharacterized protein
Example: Uncharacterized protein of Streptomyces coelicolor [Actinobacteria]
Protein: Q9KXM8 - Putative integral membrane protein - Streptomyces coelicolor (strain ATCC BAA-471 / A3(2) / M145) - 12 TMS

2.A.1.21.19  Uncharacterized Major Facilitator
Example: UMF of Streptomyces coelicolor [Actinobacteria]
Protein: Q9KYD4 - Putative integral membrane protein - Streptomyces coelicolor (strain ATCC BAA-471 / A3(2) / M145) - 12 TMS

2.A.1.21.20  Unidentified Major Facilitator
Example: UMF of Pseudomonas syringae [Proteobacteria]
Protein: Q887F7 - Membrane protein, putative - Pseudomonas syringae pv. tomato (strain DC3000) - 10 TMS

2.A.1.21.21  Unidentified major facilitator
Example: UMF of Saccharomonospora marina [Actinobacteria]
Protein: H5X1B8 - Arabinose efflux permease family protein - Saccharomonospora marina XMU15 - 12 TMS

2.A.1.21.22  Macrolide efflux pump, MefE (Mef; MefA) of 405 aas. Induced by erythromycin and the antimicrobial peptide, LL-37 (Zähner et al. 2010). May act in conjunction with Mel (Q93QE4), an ABC-type ATPase that is encoded in the same operon with the mefA gene (Ambrose et al. 2005).
Example: MefE of Streptococcus pneumoniae [Firmicutes]
Substrates: macrolide, erythromycin A
Protein: Q7BKK4 - Macrolide efflux protein E - Streptococcus pneumoniae - 12 TMS

2.A.1.21.23  Uncharacterized MFS permease of 433 aas and 12 TMSs
Example: UP of Deinococcus geothermalis
Protein: Q1IWX2 - Major facilitator superfamily MFS_1 - Deinococcus geothermalis (strain DSM 11300) - 12 TMS

2.A.1.21.24  MFS_1 protein of 476 aas and 12 TMSs.
Example: MFS_1 of Bifidobacterium longum
Protein: D6ZWV3 - Major facilitator superfamily MFS_1 - Bifidobacterium longum subsp. longum (strain JDM301) - 9 TMS

2.A.1.21.25  MFS permease of 415 aas and 12 TMSs in a 4 + 2 + 2 + 2 +2 TMS arrangement. Tian et al. 2022 identified an MFS protein that is beneficial to L-lactic acid production by Bacillus coagulans at low pH. Adhesion forces to surfaces play an important role, next to other established driving forces, in staphylococcal channel gating. This provides an interesting extension of our understanding of transmembrane antibiotic uptake and solute efflux in infectious staphylococcal biofilms in which bacteria experience adhesive forces from a wide variety of surfaces, like those of other bacteria, tissue cells, or implanted biomaterials (Carniello et al. 2020).
Example: MFS protein of Bacillus coagulans 2-6 (Heyndrickxia coagulans 2-6)
Protein: AEH52936 - AEH52936.1 major facilitator superfamily MFS_1 - Heyndrickxia coagulans 2-6 - 12 TMS

2.A.1.21.26  
Substrates: macrolide
Protein: B7TCK2

2.A.1.21.27  
Substrates: macrolide
Protein: AVA17765.1

Subfamily 2.A.1.22: The Vesicular Neurotransmitter Transporter (VNT) Family (Related to the SP Family (TC #2.1.1))

2.A.1.22.1  Synaptic vesicle glycoprotein neurotransmitter (e.g., dopamine) transporter, SV2A or SLC22B1. This protein localizes to neurotransmitter-containing vesicles and has a nucleotide binding site (Yao and Bajjalieh 2009). The SV2 family is comprised of three paralogues: SV2A, SV2B, and SV2C. They are present in secretory vesicles, including synaptic vesicles, and are critical to neurotransmission. Structural and functional studies suggest that SV2 proteins may play several roles to promote proper vesicular function. Among these roles are their potential to stabilize the transmitter content of vesicles, to maintain and orient the releasable pool of vesicles, and to regulate vesicular calcium sensitivity to ensure efficient, coordinated release of the transmitter (Stout et al. 2019). SV2A plays a role in neuronal excitability and as such is the specific target for the antiepileptic drug levetiracetam as well as seletracetam and brivaracetam. SV2 proteins also act as the target by which potent neurotoxins, particularly botulinum, gain access to neurons and exert their toxicity. Both SV2B and SV2C are increasingly implicated in diseases such as Alzheimer's disease and Parkinson's disease. Despite decades of intensive research, their exact functions were elusive in 2019 (Stout et al. 2019), but the systems may transport galactose.The human (Q70J3) and rat orthologs are 99% identical. The structure, function, and disease relevance of GP2 (SV2) transporters have been reviewed (Stout et al. 2019). More than one percent of people have epilepsy worldwide. Levetiracetam (LEV) is a successful new-generation antiepileptic drug (AED), and its derivative, brivaracetam (BRV), shows improved efficacy. Synaptic vesicle glycoprotein 2a (SV2A), a membrane transporter in the synaptic vesicles (SVs), has been identified as a target of LEV and BRV. SV2A also serves as a receptor for botulinum neurotoxin (BoNT) (Yamagata et al. 2024). The structural basis for antiepileptic drugs and botulinum neurotoxin recognition of SV2A have been ellucidated (Yamagata et al. 2024).
Example: SV2 of Rattus norvegicus [Animals]
Substrates: galactose, neurotransmitter
Protein: Sv2a (Q02563) - Synaptic vesicle glycoprotein 2A - Rattus norvegicus (Rat) - 12 TMS - Cytoplasmic vesicle / Multi-pass membrane protein
PMIDs: 1355409, 1426240, 1519064, 15489334, 8910372, 10625067, 10455054, 10747945, 15210974, 16306227, 15866046, 16543415
Pfam: PF07690, PF00083

2.A.1.22.2  Synaptic vesicle glycoprotein 2B of 556 aas
Example: Glycoprotein 2B of Tribolium castaneum [Animals]
Protein: D6W821 - Putative uncharacterized protein - Tribolium castaneum (Red flour beetle) - 12 TMS

2.A.1.22.3  AgaP of 537 aas
Example: AgaP of Anopheles gambiae [Animals (Insects)]
Protein: Q7QES5 - AGAP000128-PA - Anopheles gambiae (African malaria mosquito) - 12 TMS

2.A.1.22.4  Uncharacterized protein of 537 aas
Example: UP of Acyrthosiphon pisum [Animals]
Protein: J9K0R0 - Uncharacterized protein - Acyrthosiphon pisum (Pea aphid) - 11 TMS

2.A.1.22.5  Uncharacterized protein of 561 aas
Example: UP of Trichoplax adhaerens (Trichoplax reptans) [Animals]
Protein: TRIADDRAFT_19045 (B3RIT8) - Putative uncharacterized protein - Trichoplax adhaerens - 11 TMS

2.A.1.22.6  Synaptic vesicle 2C, SV2C or SLC22B3, of 727 aas and 11 TMSs. Botulinum neurotoxins (BoNTs) inhibit neurotransmitter release by selectively cleaving core components of the vesicular fusion machinery. The synaptic vesicle proteins Synaptotagmin-I and -II act as receptors for BoNT/B and BoNT/G. Mahrhold et al. 2006 showed that BoNT/A also interacts with a synaptic vesicle protein, the synaptic vesicle glycoprotein 2C (SV2C), but not with the homologous proteins SV2A and SV2B. Binding of BoNT/A occurs at the membrane juxtaposed region preceding transmembrane domain 8. A peptide comprising the intravesicular domain between transmembrane domains 7 and 8 specifically reduces the neurotoxicity of BoNT/A at phrenic nerve preparations, demonstrating the physiological relevance of this interaction (Mahrhold et al. 2006). The interactions of SV2C with BoNT have been reviewed (Li et al. 2020). SV2C is implicated in diseases such as Alzheimer's disease and Parkinson's disease (Stout et al. 2019). It seems to play roles in vesicle trafficking, exocytosis and neurotransmission (Hu et al. 2017).
Example: SV2C of Homo sapiens
Protein: SV2C (Q496J9) - Synaptic vesicle glycoprotein 2C - Homo sapiens (Human) - 10 TMS - Cytoplasmic vesicle / Multi-pass membrane protein
Structures: 4JRA, 5JLV, 5MOY, 6ES1

2.A.1.22.7  Synaptic vesicle glycoprotein 2B, SV2B or SLC22B2, of 683 aas and 12 TMSs in a 6 + 1 + 5 TMS arrangement. SV2B, ephrin B1 and the receptors of angiotensin II are expressed in the podocyte, and their expressions were altered in anti-nephrin antibody-induced nephropathy. These proteins may be involved in the development of proteinuria (Kawachi et al. 2009). SV2B and SV2C may be involved in the pathogenesis of epilepsy as well as other neurodegenerative diseases (Löscher et al. 2016) such as Alzheimer's disease and Parkinson's disease (Stout et al. 2019). Defective lysosomal acidification may provide a prognostic marker and therapeutic target for neurodegenerative diseases (Lo and Zeng 2023).
Example: SV2B of Homo sapiens
Protein: SV2B (Q7L1I2) - Synaptic vesicle glycoprotein 2B - Homo sapiens (Human) - 12 TMS - Cytoplasmic vesicle / Multi-pass membrane protein

Subfamily 2.A.1.23: The Conjugated Bile Salt Transporter (BST) Family

2.A.1.23.1  Conjugated bile salt:H+ symporter, CbsT1 of 452 aas and 12 TMSs. Its gene is in an operon with those for CbsT2 and CbsH, a conjugated bile salt hydrolase, and such operons are common amoung the lactobacilli including Lactobacillus acidophilus (Elkins et al. 2001).
Example: CbsT1 of Lactobacillus johnsonii 100-100 [Bacteria]
Protein: O30510 - Orf2 aka CBST1 - Lactobacillus johnsonii - 12 TMS - Cytoplasmic vesicle / Multi-pass membrane protein
PMIDs: 9721268
Pfam: PF07690

2.A.1.23.2  Taurocholate:cholate antiporter, CbsT2 of 451 aas and 12 TMSs (Elkins and Savage 2003).
Example: CbsT2 of Lactobacillus johnsonii 100-100 (AAC34380) [Bacteria]
Protein: P97039 - CbsT2 - Lactobacillus johnsonii - 12 TMS - Cell membrane / Multi-pass membrane protein
PMIDs: 9721268
Pfam: PF07690

Subfamily 2.A.1.24: The Vacuolar Basic Amino Acid Transporter (VBAAT) Family

2.A.1.24.1  58.8 KDa protein, YCL038c
Example: YCL038c of Saccharomyces cerevisiae [Yeast]
Protein: ATG22 (P25568) - Autophagy-related protein 22 - Saccharomyces cerevisiae (strain ATCC 204508 / S288c) (Baker's yeast) - 11 TMS - Vacuole membrane / Multi-pass membrane protein
PMIDs: 1574125, 8663607, 11058089, 14536056, 16847258, 18407956

2.A.1.24.2  Vacuolar amino acid (Arg, Lys, His) transporter, Atg22 (Autophagy-related protein-22) (Sugimoto et al. 2011).
Example: Atg22 of Schizosaccharomyces pombe (Q09812) [Yeast]
Substrates: lysine, arginine, histidine
Protein: atg22 (Q09812) - Autophagy-related protein 22 - Schizosaccharomyces pombe (strain 972 / ATCC 24843) (Fission yeast) - 12 TMS - Vacuole membrane / Multi-pass membrane protein
PMIDs: 11859360

2.A.1.24.3  MFS permease
Example: MFS permease of Chloroflexus aurantiacus (A9WGR7) [Bacteria]
Protein: A9WGR7 - Permease of the major facilitator superfamily-like protein - Chloroflexus aurantiacus (strain ATCC 29366 / DSM 635 / J-10-fl) - 12 TMS

2.A.1.24.4  MFS permease
Example: MFS permease of Myxococcus xanthus (Q1CWQ3) [Bacteria]
Protein: Q1CWQ3 - Major facilitator family transporter - Myxococcus xanthus (strain DK 1622) - 12 TMS
PMIDs: 17015832

2.A.1.24.5  MFS permease
Example: MFS permease of Micrococcus luteus (Micrococcus lysodeikticus) [Actinobacteria]
Protein: C5C6P3 - Major facilitator superfamily permease - Micrococcus luteus (strain ATCC 4698 / DSM 20030 / JCM 1464 / NBRC 3333 / NCIMB 9278 / NCTC 2665 / VKM Ac-2230) - 12 TMS

2.A.1.24.6  MFS porter of 474 aas
Example: MFS porter of Hyphomonas neptunium [Proteobacteria]
Protein: Q0BZH6 - Putative membrane protein - Hyphomonas neptunium (strain ATCC 15444) - 12 TMS

2.A.1.24.7  Uncharacterized MFS carrier protein of 524 aas.
Example: UP of Entamoeba histolytica
Protein: C4LY68 - Transporter, major facilitator family - Entamoeba histolytica - 11 TMS

Subfamily 2.A.1.25: The Peptide/Acetyl-Coenzyme A/Drug Transporter (PAT) Family

2.A.1.25.1  The endoplasmic reticular/Golgi acetyl-CoA:CoA antiporter 1, ACATN/ACATN1 (SLC33A1). Allows acetylation of sialic acid residues in gangliosides and lysine residues in membrane proteins. It is associated with neurodegenerative disorders such as sporadic amyotrophic laterial sclerosis (ALS) and Spastic Paraplegia 42, and it is essential for motor neuron viability (Hirabayashi et al. 2013). Abnormal concentrations of acetylated amino acids in cerebrospinal fluid are observed in acetyl-CoA transporter deficiency (Šikić et al. 2022). A single base pair duplication in the SLC33A1 gene is associated with fetal losses and neonatal lethality in Manech Tête Rousse dairy sheep (Ben Braiek et al. 2024).
Example: SLC33A1 of Homo sapiens [Animals]
Substrates: coenzyme A, acetyl-CoA
Protein: SLC33A1 (O00400) - Acetyl-coenzyme A transporter 1 - Homo sapiens (Human) - 12 TMS - Endoplasmic reticulum membrane / Multi-pass membrane protein
OMIM: 603690, 612539
PMIDs: 9096318, 14702039, 15489334, 18691976, 16959974, 19061983, 22243965
Pfam: PF13000

2.A.1.25.2  Cell wall degradation product (peptides and glycopeptides including N-acetylglucosaminyl β-1,4-anhydro-N-acetyl-muramyl-tri or tetra-peptide) as well as penicillin derivative uptake porter, AmpG (Cheng and Park 2002). The AmpG permease is also required for AmpC beta-lactamase induction (Chahboune et al. 2005; Park and Uehara 2008). AmpG mediates a dynamic relationship between serine beta-lactamase induction and biofilm-formation (Mallik et al. 2018).
Example: AmpG of E. coli (P0AE16) [Bacteria]
Substrates: peptide, glycopeptide
Protein: ampG (P0AE16) - Anhydromuropeptide permease - Escherichia coli (strain K12) - 14 TMS - Cell inner membrane / Multi-pass membrane protein
PMIDs: 8231804, 7773404, 9278503, 16738553, 15919996
Pfam: PF07690

2.A.1.25.3  The AmpG peptidoglycan degradation product uptake porter is part of the peptidoglycan recycling pathway (Garcia and Dillard, 2008). It also plays a role in peptidoglycan remodeling, recycling, and toxic fragment release as well as pathogenesis (Schaub and Dillard 2019).
Example: AmpG of Neisseria gonorrhoeae (Q5F6G0) [Bacteria]
Substrates: peptidoglycan
Protein: Q5F6G0 - AmpG - Neisseria gonorrhoeae (strain ATCC 700825 / FA 1090) - 12 TMS - Cell membrane / Multi-pass membrane protein
Pfam: PF07690

2.A.1.25.4  Putative peptide/acetyl-CoA transporter of 560 aas and 12 TMSs.
Example: Uncharacterized protein of Saccharomyces cerevisiae (Baker's yeast)
Substrates: peptide, acetyl-CoA
Protein: YBR220C (P38318) - Uncharacterized membrane protein YBR220C - Saccharomyces cerevisiae (strain ATCC 204508 / S288c) (Baker's yeast) - 12 TMS - Membrane / Multi-pass membrane protein

2.A.1.25.5  Transporter of meuropeptides, N-acetylglucosamine anhydrous N-acetylmuramyl peptides, AmpG (Kong et al. 2010). Necessary for induction of ampC, β-lactamase, and ampicillin resistance (Zhang et al. 2010). Amino acyl residues essential for proper mRNA production and for catalytic activity have been identified (Li et al. 2016).
Example: AmpG of Pseudomonas aeruginosa [Bacteria]
Substrates: beta-lactam antibiotic
Protein: ampG (G3XCT7) - AmpG - Pseudomonas aeruginosa (strain ATCC 15692 / PAO1 / 1C / PRS 101 / LMG 12228) - 16 TMS

2.A.1.25.6  Uptake transporter, AmpG, of 433 aas and 12 TMSs, specific for muropeptides, fragments of the peptidoglycan cell walls of bacteria (Ruscitto et al. 2017).
Example: AmpG of Tannerella forsythia
Substrates: peptide
Protein: KKY61289.1 - beta-lactamase - Tannerella forsythia - 12 TMS

2.A.1.25.7  Putative acetyl-CoA:CoA antiporter, ACT or AT1, of 590 aas and 12 or 13 TMSs in a 6 or 7 + 6 TMS arrangement (Wunderlich 2022).
Example: ACT lf Plasmodium falciparum
Substrates: coenzyme A, acetyl-CoA
Protein: AT1 (Q8IJ40) - Acetyl-CoA transporter, putative - Plasmodium falciparum (isolate 3D7) - 13 TMS - Membrane / Multi-pass membrane protein

2.A.1.25.8  
Protein: CAI07704.1

Subfamily 2.A.1.26: The Drug:H+ Antiporter-4 (DHA4) Family Family

2.A.1.26.1  41.4 KDa Protein, YcaD. It may export ectoine and hydroxyectoine (Czech et al. 2022).
Example: YcaD of E. coli [Bacteria]
Protein: ycaD (P21503) - Uncharacterized MFS-type transporter YcaD - Escherichia coli (strain K12) - 12 TMS - Cell inner membrane / Multi-pass membrane protein
PMIDs: 8905232, 9278503, 16738553, 3062312, 15919996
Pfam: PF07690

2.A.1.26.2  MFS porter, YfkF; possible drug exporter
Example: YfkF of Bacillus subtilis (O34929) [Bacteria]
Substrates: drug
Protein: yfkF (O34929) - Uncharacterized MFS-type transporter YfkF - Bacillus subtilis (strain 168) - 12 TMS - Cell membrane / Multi-pass membrane protein
PMIDs: 8969503, 9384377
Pfam: PF07690

2.A.1.26.3  Multidrug resistance efflux porter, BC3310 of 396 aas and 12 TMSs. Exports ethidium bromide, sodium dodecyl sulfate and silver nitrate. D105 in TMS4 is essential for activity (Kroeger et al. 2015).
Example: BC3310 of Bacillus cereus
Substrates: ethidium bromide, sodium dodecyl sulfate, silver(1+) nitrate
Protein: Q81B77 - Transporter, MFS superfamily - Bacillus cereus (strain ATCC 14579 / DSM 31 / JCM 2152 / NBRC 15305 / NCIMB 9373 / NRRL B-3711) - 12 TMS

Subfamily 2.A.1.27: The Phenyl Propionate Permease (PPP) Family

2.A.1.27.1  The phenylpropionate porter, HcaT (YfhS) (Díaz et al. 1998).
Example: HcaT (YfhS) of E. coli [Bacteria]
Substrates: hydratropic acid
Protein: hcaT (Q47142) - Probable 3-phenylpropionic acid transporter - Escherichia coli (strain K12) - 12 TMS - Cell inner membrane / Multi-pass membrane protein
PMIDs: 9603882, 9205837, 9278503, 16738553

2.A.1.27.2  MFS permease of 406 aas and 12 TMSs.
Example: MFS porter of Methylobacterium nodulans
Protein: B8IHC5 - Major facilitator superfamily MFS_1 - Methylobacterium nodulans (strain LMG 21967 / CNCM I-2342 / ORS 2060) - 12 TMS

2.A.1.27.3  Putative metabolite transporter of 393 aas and 12 TMSs.
Example: Porter of Sulfurimonas denitrificans (Thiomicrospira denitrificans
Protein: Q30UK5 - Putative MFS metabolite transporter - Sulfurimonas denitrificans (strain ATCC 33889 / DSM 1251) - 12 TMS

Subfamily 2.A.1.28: The Feline Leukemia Virus Subgroup C Receptor (FLVCR)/Heme Importer Family

2.A.1.28.1  Cell surface receptor (C-receptor) for anemia-inducing feline leukemia virus subgroup C (FLCVR, Slc49A1 or Mfsd7d) of 555 aas and 12 TMSs. It may function in choline transport (Kenny et al. 2023) or haem export in haemopoietic cells (Latunde-Dada et al., 2006; Khan and Quigley, 2011) and may cause Diamond-Blackfan anemia when defective (Keel et al., 2008). Mutations of FLVCR1 in posterior column ataxia and retinitis pigmentosa result in the loss of heme export activity (Yanatori et al., 2012). Heme accumulation causes toxicity (Khan and Quigley 2018). FLVCR1 is co-induced upon iron insufficiency in the placenta with the LDL receptor-related protein 1 (LRP1) heme receptor, and these two proteins may be important for neonatal iron status (Cao et al. 2014). FLVCR1 is required for erythroid and αβ-, CD4 and CD8 T- cell development (Philip et al. 2015). A splice-site variant of FLVCR1 produces retinitis pigmentosa without posterior column ataxia (Yusuf et al. 2018). Protocols suitable for purification of FLVCR1a, antibody generation and structural characterization of the transporter have been reported (Chiabrando et al. 2020). FLVCR1-related disease is a rare cause of retinitis pigmentosa and hereditary sensory autonomic neuropathy (Grudzinska Pechhacker et al. 2020). More recently, integrative genetic analyses identified FLVCR1 as a plasma-membrane choline transporter in mammals (Kenny et al. 2023). Heme allocation in eukaryotic cells relies on mitochondrial heme export through FLVCR1b to cytosolic GAPDH (Jayaram et al. 2024).
Example: C-receptor of Homo sapiens [Animals]
Substrates: ferroheme b
Protein: FLVCR1 (Q9Y5Y0) - Choline/ethanolamine transporter FLVCR1 - Homo sapiens (Human) - 12 TMS - Cell membrane / Multi-pass membrane protein
OMIM: 609144
PMIDs: 10400745, 15489334, 14702039, 11943475, 15369674, 19413330, 19690332
Pfam: PF07690